Possible Homo sapiens genes, matched automatically to the figure's text: NPR1, TNC, TNXB, TNR, TNFRSF9, TMEM37, TNN, SAG

Caption: Model of the Involvement of UGT76B1 as a Novel Mediator in SA- and JA-Dependent Regulation of Defense Responses and Senescence.The model relates UGT76B1 to SA and JA pathways regulating defense against (hemi-) biotrophic and necrotrophic pathogens. Key steps of both pathways are shown. UGT76B1 induces the JA response and represses the SA-dependent pathway, stimulating defense against necrotrophs and having a negative influence on the resistance to P. syringae and the onset of senescence. The UGT76B1 substrate ILA enhances the SA pathway. The consequences of gain and loss of UGT76B1 function are integrated along with their dependence on SID2 and JAR1. Signaling molecules (SA, SAG, JA, JA-Ile), enzymatic transformations (dashed and open arrows), activation (closed arrows), suppression (line with vertical bar), and important genes are indicated. Positive and negative influences of ugt76b1 (gray) and UGT76B1-OE (black) are shown, respectively.
Paper: The Arabidopsis Glucosyltransferase UGT76B1 Conjugates Isoleucic Acid and Modulates Plant Defense and Senescence. Veronica von Saint Paul, et al. Plant Cell. 2011 Nov;23(11):4124-4145. PMC3246326, F12
Pathway figure: Model of the Involvement of UGT76B1 as a Novel Mediator in SA- and JA-Dependent Regulation of Defense Responses and Senescence.The model relates UGT76B1 to SA and JA pathways regulating defense against (hemi-) biotrophic and necrotrophic pathogens
